Pathway: menaquinone biosynthesis
Organism: Francisella tularensis subsp. mediasiatica (strain FSC147)

Class: Quinol/quinone metabolism

Sub-pathway: menaquinol from 1,4-dihydroxy-2-naphthoate
Step 2 of 2: Ubiquinone/menaquinone biosynthesis C-methyltransferase UbiE, gene ubiE (FTM_0519), UniProt B2SFA2, EC 2.1.1.163, 2.1.1.201
  a 2-demethylmenaquinol + S-adenosyl-L-methionine = a menaquinol + S-adenosyl-L-homocysteine + H(+) [RHEA:42640]
  a 2-methoxy-6-(all-trans-polyprenyl)benzene-1,4-diol + S-adenosyl-L-methionine = a 5-methoxy-2-methyl-3-(all-trans-polyprenyl)benzene-1,4-diol + S-adenosyl-L-homocysteine + H(+) [RHEA:28286]
  Evidence for the pathway: by sequence model
